Organism: Chlorobium phaeobacteroides (strain DSM 266 / SMG 266 / 2430)

Member: Glycerol-3-phosphate acyltransferase, gene plsY (Cpha266_2581), UniProt A1BJJ2, EC 2.3.1.275
  an acyl phosphate + sn-glycerol 3-phosphate = a 1-acyl-sn-glycero-3-phosphate + phosphate [RHEA:34075]
  Location: Cell inner membrane; Multi-pass membrane protein
  Evidence for the pathway: by sequence model

Pathway: phospholipid metabolism (lipid metabolism) in Chlorobium phaeobacteroides (strain DSM 266 / SMG 266 / 2430).
